# Straboviridae long-tail fiber protein Gp35
KEGG ortholog K26776
Symbol: gp35

## Pathways
  Virion - Bacteriophages T4 and T7 (map03259)

## Functional classification
  KEGG Orthology (KO) > Brite Hierarchies > Viral protein families > Viral proteins
  Viral proteins > dsDNA viruses (phages) > Escherichia phage

## References
  Miller ES et al. Bacteriophage T4 genome. Microbiol Mol Biol Rev 67:86-156, table of contents (2003) doi:10.1128/mmbr.67.1.86-156.2003
  Cerritelli ME et al. Stoichiometry and domainal organization of the long tail-fiber of bacteriophage T4: a hinged viral adhesin. J Mol Biol 260:767-80 (1996) PMID:8709154
